Reaction: geranylgeranyl diphosphate (MNXM1102545) = diphosphate (MNXM11) + elisabethatriene (MNXM5147)
Mass and charge balanced.

The same reaction in each source database:
- Rhea: geranylgeranyl diphosphate = elisabethatriene + diphosphate

Names: elisabethatriene synthase
EC numbers: 4.2.3.41 (elisabethatriene synthase)
Source identifiers: Rhea 26241
MetaNetX MNXR166469
